Exportin-1 (gene XPO1, UniProt O14980, HMDBP08617, locus 2p16); also called Chromosome region maintenance 1 protein homolog, Exp1

Organism: Homo sapiens
Location: Nucleus; Nucleus; Nucleus; Cytoplasm; nucleolus; nucleoplasm; Cajal body
General function: Involved in binding
Specific function: Mediates the nuclear export of cellular proteins (cargos) bearing a leucine-rich nuclear export signal (NES) and of RNAs. In the nucleus, in association with RANBP3, binds cooperatively to the NES on its target protein and to the GTPase RAN in its active GTP-bound form (Ran-GTP). Docking of this complex to the nuclear pore complex (NPC) is mediated through binding to nucleoporins. Upon transit of an nuclear export complex into the cytoplasm, disassembling of the complex and hydrolysis of Ran-GTP to Ran-GDP (induced by RANBP1 and RANGAP1, respectively) cause release of the cargo from the export receptor. The directionality of nuclear export is thought to be conferred by an asymmetric distribution of the GTP- and GDP-bound forms of Ran between the cytoplasm and nucleus. Involved in U3 snoRNA transport from Cajal bodies to nucleoli. Binds to late precursor U3 snoRNA bearing a TMG cap. Several viruses, among them HIV-1, HTLV-1 and influenza A use it to export their unspliced or incompletely spliced RNAs out of the nucleus. Interacts with, and mediates the nuclear export of HIV-1 Rev and HTLV-1 Rex proteins. Involved in HTLV-1 Rex multimerization
Domains: IBN_N (PF03810), Xpo1 (PF08389), CRM1_C (PF08767)

Associated metabolites
Guanosine triphosphate

Gene Ontology
Function: binding; transporter activity; substrate-specific transporter activity; protein transporter activity
Process: protein transport; intracellular protein transport; establishment of localization; transport

References
PMID 14702039, PMID 15815621, PMID 15489334, PMID 19608861, PMID 18691976, PMID 17525332, PMID 17974005, PMID 9323133, PMID 9837918, PMID 10209022, PMID 11571268, PMID 11425870, PMID 12808100, PMID 14612415, PMID 15574331, PMID 11932251, PMID 15574332, PMID 9049309, PMID 9368044, PMID 9311922, PMID 10400785, PMID 10430904, PMID 10358091, PMID 11119609, PMID 12134013, PMID 12724356, PMID 15507209, PMID 15632073